hsa-miR-3689d
Homo sapiens, miRTarBase

Content: experimentally tested microRNA to target interactions; genes are those of the organism named

Weak evidence from HITS-CLIP, PMID 19536157 (8):
DMWD DNAJC11 DNMT3A KHNYN KRTAP19-1 LYRM4 MAP3K9 RARS2

Weak evidence from HITS-CLIP, PMID 21572407 (1):
- SMIM19 (small integral membrane protein 19)

Weak evidence from HITS-CLIP, PMID 22927820 (1):
SAR1B

Weak evidence from HITS-CLIP, PMID 23313552 (14):
MTA1 TBC1D19 GAPVD1 BRIX1 C1orf174 SPINDOC CCDC77 COX6B1 HAVCR1 SLC25A32 KLHL30 POLR3D PAPOLG CNNM3

Weak evidence from HITS-CLIP, PMID 23706177 (3):
ZDBF2 CEP57L1 MACC1

Weak evidence from HITS-CLIP, PMID 23824327 (17):
- DESI1 (desumoylating isopeptidase 1)
- RPL28 (ribosomal protein L28)
- TSPAN14 (tetraspanin 14)
- MYLK3 (myosin light chain kinase 3)
- FXYD6 (FXYD domain containing ion transport regulator 6)
- PGBD4 (piggyBac transposable element derived 4)
- CDKN3 (cyclin dependent kinase inhibitor 3)
- PLCE1 (phospholipase C epsilon 1)
- LRRC3C (leucine rich repeat containing 3C)
- GINM1 (glycosylated integral membrane protein 1)
- YIPF5 (Yip1 domain family member 5)
- RBMS2 (RNA binding motif single stranded interacting protein 2)
- CNBP (CCHC-type zinc finger nucleic acid binding protein)
- USP14 (ubiquitin specific peptidase 14)
- TSPAN6 (tetraspanin 6)
- MAK (male germ cell associated kinase)
- ZNF500 (zinc finger protein 500)

Weak evidence from HITS-CLIP, PMID 24906430 (1):
NOP14

Weak evidence from HITS-CLIP, PMID 27418678 (3):
P3H2, RAB21, EFHC2

Weak evidence from PAR-CLIP, PMID 20371350 (12):
MTF2, TAF8, TRAF6, AP5Z1, NKAP, SLC35E2A, SSPN, OTUD7B, LLPH, ISLR2, EIF4A1, QPCT

Weak evidence from PAR-CLIP, PMID 21572407 (10):
- BMP3 (bone morphogenetic protein 3)
- GGCX (gamma-glutamyl carboxylase)
- MPL (MPL proto-oncogene, thrombopoietin receptor)
- NAA30 (N-alpha-acetyltransferase 30, NatC catalytic subunit)
- NAP1L1 (nucleosome assembly protein 1 like 1)
- NCBP3 (nuclear cap binding subunit 3)
- NCR3LG1 (natural killer cell cytotoxicity receptor 3 ligand 1)
- PMPCA (peptidase, mitochondrial processing subunit alpha)
- RELCH (RAB11 binding and LisH domain, coiled-coil and HEAT repeat containing)
- SRGAP1 (SLIT-ROBO Rho GTPase activating protein 1)

Weak evidence from PAR-CLIP, PMID 22012620 (1):
ZNF620

Weak evidence from PAR-CLIP, PMID 22100165 (1):
CNNM2

Weak evidence from PAR-CLIP, PMID 23446348 (38):
- ATXN3 (ataxin 3)
- MED28 (mediator complex subunit 28)
- IGF1 (insulin like growth factor 1)
- ZDHHC18 (zDHHC palmitoyltransferase 18)
- SPTBN2 (spectrin beta, non-erythrocytic 2)
- ZNF860 (zinc finger protein 860)
- RAD51 (RAD51 recombinase)
- AGTPBP1 (ATP/GTP binding carboxypeptidase 1)
- ZNF250 (zinc finger protein 250)
- PDRG1 (p53 and DNA damage regulated 1)
- ZNF747 (zinc finger protein 747)
- BCL2L13 (BCL2 like 13)
- CBS (cystathionine beta-synthase)
- ZNF431 (zinc finger protein 431)
- PGPEP1 (pyroglutamyl-peptidase I)
- CDK19 (cyclin dependent kinase 19)
- SLC30A5 (solute carrier family 30 member 5)
- CERT1 (ceramide transporter 1)
- NKRF (NFKB repressing factor)
- PROM2 (prominin 2)
- NPAP1 (nuclear pore associated protein 1)
- ZNF100 (zinc finger protein 100)
- MRPS16 (mitochondrial ribosomal protein S16)
- OR7D2 (olfactory receptor family 7 subfamily D member 2)
- DFFA (DNA fragmentation factor subunit alpha)
- TMEM41B (transmembrane protein 41B)
- TXNIP (thioredoxin interacting protein)
- ZNF799 (zinc finger protein 799)
- PTBP2 (polypyrimidine tract binding protein 2)
- KCNE3 (potassium voltage-gated channel subfamily E regulatory subunit 3)
- MXI1 (MAX interactor 1, dimerization protein)
- EBNA1BP2 (EBNA1 binding protein 2)
- TIGAR (TP53 induced glycolysis regulatory phosphatase)
- STEAP3 (STEAP3 metalloreductase)
- AMD1 (adenosylmethionine decarboxylase 1)
- HACD2 (3-hydroxyacyl-CoA dehydratase 2)
- ESPL1 (extra spindle pole bodies like 1, separase)
- SLC35E1 (solute carrier family 35 member E1)

Weak evidence from PAR-CLIP, PMID 23592263 (119):
- TBC1D25 (TBC1 domain family member 25)
- IRX2-DT (IRX2 divergent transcript)
- UBE2F (ubiquitin conjugating enzyme E2 F (putative))
- TRIR (telomerase RNA component interacting RNase)
- UPK3BL1 (uroplakin 3B like 1)
- PITPNM3 (PITPNM family member 3)
- FNDC3B (fibronectin type III domain containing 3B)
- DDN (dendrin)
- CDKL1 (cyclin dependent kinase like 1)
- ZNF212 (zinc finger protein 212)
- PTGES3L (prostaglandin E synthase 3 like)
- AP1S3 (adaptor related protein complex 1 subunit sigma 3)
- SRSF1 (serine and arginine rich splicing factor 1)
- NDUFA11 (NADH:ubiquinone oxidoreductase subunit A11)
- EPN1 (epsin 1)
- ZNF587 (zinc finger protein 587)
- EFNB1 (ephrin B1)
- TNFSF14 (TNF superfamily member 14)
- SCO1 (synthesis of cytochrome C oxidase 1)
- VWA1 (von Willebrand factor A domain containing 1)
- CYP2C19 (cytochrome P450 family 2 subfamily C member 19)
- RRM2 (ribonucleotide reductase regulatory subunit M2)
- KRT80 (keratin 80)
- UST (uronyl 2-sulfotransferase)
- KCNK6 (potassium two pore domain channel subfamily K member 6)
- IGFBP4 (insulin like growth factor binding protein 4)
- VPS33A (VPS33A core subunit of CORVET and HOPS complexes)
- CD207 (CD207 molecule)
- C3 (complement C3)
- ANK1 (ankyrin 1)
- SHISA6 (shisa family member 6)
- ZNF843 (zinc finger protein 843)
- AEN (apoptosis enhancing nuclease)
- CERS1 (ceramide synthase 1)
- CDCA4 (cell division cycle associated 4)
- UNC119B (unc-119 lipid binding chaperone B)
- MPLKIP (M-phase specific PLK1 interacting protein)
- PKM (pyruvate kinase M1/2)
- CCDC117 (coiled-coil domain containing 117)
- NOS1AP (nitric oxide synthase 1 adaptor protein)
- ALG8 (ALG8 alpha-1,3-glucosyltransferase)
- HDGF (heparin binding growth factor)
- MRPL12 (mitochondrial ribosomal protein L12)
- ASB16 (ankyrin repeat and SOCS box containing 16)
- APH1A (aph-1A gamma-secretase subunit)
- HDLBP (high density lipoprotein binding protein)
- GXYLT2 (glucoside xylosyltransferase 2)
- LAX1 (lymphocyte transmembrane adaptor 1)
- CEP97 (centrosomal protein 97)
- CES2 (carboxylesterase 2)
- GNPNAT1 (glucosamine-phosphate N-acetyltransferase 1)
- IFNLR1 (interferon lambda receptor 1)
- LNPK (lunapark, ER junction formation factor)
- POLR2J3 (RNA polymerase II subunit J3)
- SIKE1 (suppressor of IKBKE 1)
- SOX11 (SRY-box transcription factor 11)
- SAMD4B (sterile alpha motif domain containing 4B)
- GLG1 (golgi glycoprotein 1)
- MTMR10 (myotubularin related protein 10)
- CIAPIN1 (cytokine induced apoptosis inhibitor 1)
- MEIS3P1 (Meis homeobox 3 pseudogene 1)
- TMEM239 (transmembrane protein 239)
- THEM6 (thioesterase superfamily member 6)
- RPRD2 (regulation of nuclear pre-mRNA domain containing 2)
- KIF13A (kinesin family member 13A)
- PARP11 (poly(ADP-ribose) polymerase family member 11)
- RXRB (retinoid X receptor beta)
- NACC1 (nucleus accumbens associated 1)
- SERBP1 (SERPINE1 mRNA binding protein 1)
- CYP2B6 (cytochrome P450 family 2 subfamily B member 6)
- ZFP69B (ZFP69 zinc finger protein B)
- GTF2F1 (general transcription factor IIF subunit 1)
- ZNF611 (zinc finger protein 611)
- MXRA7 (matrix remodeling associated 7)
- TMEM81 (transmembrane protein 81)
- ABCF1 (ATP binding cassette subfamily F member 1)
- GLO1 (glyoxalase I)
- FBXL18 (F-box and leucine rich repeat protein 18)
- RAP1GDS1 (Rap1 GTPase-GDP dissociation stimulator 1)
- TTC39C (tetratricopeptide repeat domain 39C)
- RANGAP1 (Ran GTPase activating protein 1)
- SUV39H1 (SUV39H1 histone lysine methyltransferase)
- VMA21 (vacuolar ATPase assembly factor VMA21)
- CABP4 (calcium binding protein 4)
- SOCS1 (suppressor of cytokine signaling 1)
- GRINA (glutamate ionotropic receptor NMDA type subunit associated protein 1)
- HIRIP3 (HIRA interacting protein 3)
- GNS (glucosamine (N-acetyl)-6-sulfatase)
- SLC19A3 (solute carrier family 19 member 3)
- C19orf53 (chromosome 19 open reading frame 53)
- NUFIP2 (nuclear FMR1 interacting protein 2)
- MTMR12 (myotubularin related protein 12)
- SSBP2 (single stranded DNA binding protein 2)
- CDKN1A (cyclin dependent kinase inhibitor 1A)
- ASPH (aspartate beta-hydroxylase)
- LY6E (lymphocyte antigen 6 family member E)
- ZBTB39 (zinc finger and BTB domain containing 39)
- KLHDC3 (kelch domain containing 3)
- PLXND1 (plexin D1)
- NLGN2 (neuroligin 2)
- ZNF451 (zinc finger protein 451)
- SKI (SKI proto-oncogene)
- CHSY1 (chondroitin sulfate synthase 1)
- ZNF17 (zinc finger protein 17)
- TCOF1 (treacle ribosome biogenesis factor 1)
- AVL9 (AVL9 cell migration associated)
- TFPI (tissue factor pathway inhibitor)
- MSN (moesin)
- TOR1AIP2 (torsin 1A interacting protein 2)
- REL (REL proto-oncogene, NF-kB subunit)
- TMED10 (transmembrane p24 trafficking protein 10)
- KRR1 (KRR1 small subunit processome component)
- DNAL1 (dynein axonemal light chain 1)
- POFUT2 (protein O-fucosyltransferase 2)
- DTX3L (deltex E3 ubiquitin ligase 3L)
- MARVELD2 (MARVEL domain containing 2)
- SMOX (spermine oxidase)
- WNT7B (Wnt family member 7B)
- PPARA (peroxisome proliferator activated receptor alpha)

Weak evidence from PAR-CLIP, PMID 24398324 (2):
SMARCAD1, SLC5A6

Weak evidence from PAR-CLIP, PMID 26701625 (59):
- ACBD5 (acyl-CoA binding domain containing 5)
- ADAMTSL1 (ADAMTS like 1)
- ADIRF (adipogenesis regulatory factor)
- ADRM1 (ADRM1 26S proteasome ubiquitin receptor)
- AMBRA1 (autophagy and beclin 1 regulator 1)
- ANKRD52 (ankyrin repeat domain 52)
- ANXA6 (annexin A6)
- AP1S1 (adaptor related protein complex 1 subunit sigma 1)
- ATP8B2 (ATPase phospholipid transporting 8B2)
- CHD4 (chromodomain helicase DNA binding protein 4)
- CPSF7 (cleavage and polyadenylation specific factor 7)
- DDR1 (discoidin domain receptor tyrosine kinase 1)
- EPN2 (epsin 2)
- EVI5 (ecotropic viral integration site 5)
- FAT3 (FAT atypical cadherin 3)
- FGFR1 (fibroblast growth factor receptor 1)
- FOXK1 (forkhead box K1)
- GPS1 (G protein pathway suppressor 1)
- HP1BP3 (heterochromatin protein 1 binding protein 3)
- INAFM1 (InaF motif containing 1)
- IRGQ (immunity related GTPase Q)
- KIAA0513 (KIAA0513)
- KLHL36 (kelch like family member 36)
- KMT2B (lysine methyltransferase 2B)
- LGALS3BP (galectin 3 binding protein)
- LILRA2 (leukocyte immunoglobulin like receptor A2)
- MEF2D (myocyte enhancer factor 2D)
- MRO (maestro)
- MRPL44 (mitochondrial ribosomal protein L44)
- MSI2 (musashi RNA binding protein 2)
- N4BP1 (NEDD4 binding protein 1)
- NFIC (nuclear factor I C)
- NIBAN2 (niban apoptosis regulator 2)
- NPR1 (natriuretic peptide receptor 1)
- NUGGC (nuclear GTPase, germinal center associated)
- PDCL3 (phosducin like 3)
- PIGW (phosphatidylinositol glycan anchor biosynthesis class W)
- PLD3 (phospholipase D family member 3)
- PLEKHB2 (pleckstrin homology domain containing B2)
- PLXNA1 (plexin A1)
- PPP2R1A (protein phosphatase 2 scaffold subunit Aalpha)
- PRR27 (proline rich 27)
- PSAP (prosaposin)
- PTPN1 (protein tyrosine phosphatase non-receptor type 1)
- RBM28 (RNA binding motif protein 28)
- SCAMP4 (secretory carrier membrane protein 4)
- SETDB1 (SET domain bifurcated histone lysine methyltransferase 1)
- SIRPA (signal regulatory protein alpha)
- SLC36A2 (solute carrier family 36 member 2)
- SLC6A17 (solute carrier family 6 member 17)
- SLC7A5 (solute carrier family 7 member 5)
- SLC9A7 (solute carrier family 9 member A7)
- SMYD1 (SET and MYND domain containing 1)
- STK35 (serine/threonine kinase 35)
- SUPT4H1 (SPT4 homolog, DSIF elongation factor subunit)
- UNC5B (unc-5 netrin receptor B)
- VPS35 (VPS35 retromer complex component)
- WBP2 (WW domain binding protein 2)
- ZNF609 (zinc finger protein 609)

Weak evidence from PAR-CLIP, PMID 27292025 (65):
FDXACB1, TAT, GIPC1, DYNC1LI2, PRPS1, TGS1, BMPR1A, ABCF3, GDPGP1, CYTH2, CHMP1B, SLC41A2, HSD17B12, SPTLC3, ORC1, TXNL4B, NFAT5, PDGFB, GMNN, TTC22, TIMM50, BRIP1, ATP5F1A, OPRK1, GLP2R,
MAN1C1, RHOF, PPP1R12B, MOGAT3, ATP1B4, QTRT2, TACO1, PLAGL2, RIMBP3C, SNTB2, NUDT19, RBSN, SPCS3, TANK, CYP7B1, DOCK11, LRRD1, LYZ, TGIF1, DUSP9, HSD17B13, HACE1, RNF125, STYX, SPIB,
ZFP42, SLC25A16, PKNOX1, GABARAP, GARIN1A, ESCO2, ZNF805, SLC2A5, CLN8, KCNE4, LAT2, RC3H1, ZDHHC24, FBXO48, COQ7
